1-O-hexadecyl-2-acetyl-sn-glycerol + octanoyl-CoA = 1-O-hexadecyl-2-acetyl-3-octanoyl-sn-glycerol + CoA
Rhea reaction RHEA:41043

Participants:
- 1-O-hexadecyl-2-acetyl-sn-glycerol [1-O-palmityl-2-acetyl-sn-glycerol]: CHEBI:75936; formula C21H42O4, charge 0; SMILES CCCCCCCCCCCCCCCCOC[C@H](CO)OC(C)=O
- octanoyl-CoA [octanoyl-CoA(4−)]: CHEBI:57386; formula C29H46N7O17P3S, charge -4; SMILES CCCCCCCC(=O)SCCNC(=O)CCNC(=O)[C@H](O)C(C)(C)COP(=O)([O-])OP(=O)([O-])OC[C@H]1O[C@@H](n2cnc3c(N)ncnc32)[C@H](O)[C@@H]1OP(=O)([O-])[O-]
- 1-O-hexadecyl-2-acetyl-3-octanoyl-sn-glycerol [1-palmityl-2-acetyl-3-capryloyl-sn-glycerol]: CHEBI:77682; formula C29H56O5, charge 0; SMILES CCCCCCCCCCCCCCCCOC[C@H](COC(=O)CCCCCCC)OC(C)=O
- CoA [coenzyme A(4−)]: CHEBI:57287; formula C21H32N7O16P3S, charge -4; SMILES CC(C)(COP(=O)([O-])OP(=O)([O-])OC[C@H]1O[C@@H](n2cnc3c(N)ncnc32)[C@H](O)[C@@H]1OP(=O)([O-])[O-])[C@@H](O)C(=O)NCCC(=O)NCCS
Reaction SMILES (left to right): CCCCCCCCCCCCCCCCOC[C@H](CO)OC(C)=O.CCCCCCCC(=O)SCCNC(=O)CCNC(=O)[C@H](O)C(C)(C)COP(=O)([O-])OP(=O)([O-])OC[C@H]1O[C@@H](N2C=NC3=C2N=CN=C3N)[C@H](O)[C@@H]1OP(=O)([O-])[O-]>>CCCCCCCCCCCCCCCCOC[C@H](COC(=O)CCCCCCC)OC(C)=O.CC(C)(COP(=O)([O-])OP(=O)([O-])OC[C@H]1O[C@@H](N2C=NC3=C2N=CN=C3N)[C@H](O)[C@@H]1OP(=O)([O-])[O-])[C@@H](O)C(=O)NCCC(=O)NCCS
Status: approved, chemically balanced.

Literature: PMID:3422635
